# L-glutamate metabolism II (PW001886)

Organism: Escherichia coli K-12 MG1655
Source: ECMDB

## Reactions of these enzymes among the pathway's metabolites
1. L-Glutamine + Adenosine triphosphate + Water => Adenosine diphosphate + Phosphate + Hydrogen ion + L-Glutamine + ADP; enzyme: Glutamine transport ATP-binding protein glnQ (glnQ), Glutamine transport system permease protein glnP (glnP), Glutamine-binding periplasmic protein (glnH)
2. L-Glutamine + Water => L-Glutamate + Ammonia (R00256; PMID 22102590); enzyme: Glutaminase 1 (glsA1), Glutaminase 2 (glsA2)

## Proteins
Amino-acid acetyltransferase (argA, b2818, P0A6C5); Gamma-glutamyltranspeptidase (ggt, b3447, P18956); Glutaminase 1 (glsA1, b0485, P77454); Glutaminase 2 (glsA2, b1524, P0A6W0); Glutamine transport ATP-binding protein glnQ (glnQ, b0809, P10346); Glutamine transport system permease protein glnP (glnP, b0810, P0AEQ6); Glutamine-binding periplasmic protein (glnH, b0811, P0AEQ3); NADP-specific glutamate dehydrogenase (gdhA, b1761, P00370)

## Metabolites
3-Cyano-L-alanine; ADP; Acetyl-CoA; Adenosine triphosphate; Ammonia; Ammonium; Coenzyme A; Hydrogen ion; L-Glutamate; L-Glutamine; N-Acetyl-L-alanine; N-Acetylglutamic acid; NADP; NADPH; Oxoglutaric acid; Phosphate; Water; gamma-Glutamyl-beta-cyanoalanine